MNXR175091: xenobiotic-transporting ATPase

Reaction: H(+) (MNXM1) [side 1] + ADP (MNXM40333) [side 1] + doxorubicin (MNXM735003) [side 2] + phosphate (MNXM9) [side 1] = ATP (MNXM3) [side 1] + doxorubicin (MNXM735003) [side 1] + H2O (WATER) [side 1]
Mass and charge balanced. Transport between compartments.
Compounds:
- H(+) (MNXM1; mnx:PROTON), H, charge 1, SMILES [H+]
- ADP (MNXM40333; chebi:456216), C10H12N5O10P2, charge -3, SMILES NC1=NC=NC2=C1N=CN2[C@@H]1O[C@H](COP(=O)([O-])OP(=O)([O-])[O-])[C@@H](O)[C@H]1O
- doxorubicin (MNXM735003; chebi:64816), C27H30NO11, charge 1, SMILES COC1=C2C(=O)C3=C(O)C4=C(C[C@@](O)(C(=O)CO)C[C@@H]4O[C@H]4C[C@H]([NH3+])[C@H](O)[C@H](C)O4)C(O)=C3C(=O)C2=CC=C1
- phosphate (MNXM9; chebi:43474), HO4P, charge -2, SMILES [H]OP(=O)([O-])[O-]
- ATP (MNXM3; chebi:30616), C10H12N5O13P3, charge -4, SMILES NC1=NC=NC2=C1N=CN2[C@@H]1O[C@H](COP(=O)([O-])OP(=O)([O-])OP(=O)([O-])[O-])[C@@H](O)[C@H]1O
- H2O (WATER; mnx:WATER), H2O, charge 0, SMILES [H]O[H]
EC numbers: 3.6.3.44 (Transferred entry: 7.6.2.2)

The same reaction in each source database:
- ModelSEED rxn18789 (xenobiotic-transporting ATPase; 3.6.3.44-RXN.ce.metaexp.CPD-13973_CPD-13973; ATP phosphohydrolase (steroid-exporting); ATP phosphohydrolase (xenobiotic-exporting); MDR protein; P-glycoprotein; PDR protein; multidrug-resistance protein; pleiotropic-drug-resistance protein; steroid-transporting ATPase): H2O [inside] + ATP [inside] + Adriamycin [inside] = ADP [inside] + Phosphate [inside] + H+ [inside] + Adriamycin [outside]
